Pathway figure: Micro-environment favorable for re-pigmentation
Paper: Deciphering skin re-pigmentation patterns in vitiligo: an update on the cellular and molecular events involved. Tie-Chi Lei, et al. Chin Med J (Engl). 2020 May 20;133(10):1231-1238. PMC7249724, F3
Text mining of the figure suggests these Homo sapiens genes: PC, MC1R, SMAD4, PAX3, MITF

Caption: The micro-environment favorable for re-pigmentation. (Left panel) In the absence of NB-UVB irradiation, differentiated keratinocytes residing in the suprabasal layers of the skin express high levels of miR-203 via a transcriptional activation mechanism. miR-203 post-transcriptionally represses c-Jun and then increases TGF-β1 expression, forming a TGF-β1-enriched extracellular micro-environment. (Right panel) In response to NB-UVB, keratinocytes activate the classical pathway of the p53/αMSH/MC1R/MITF cascade and suppress TGF-β1-ligand secretion via the miR-203/c-Jun pathway, which stimulates the proliferation and differentiation of melanocytes. NB-UVB also activates heparanase to induce the release of heparan sulfate-binding growth factors, which synergistically facilitates the proliferation and melanogenesis of melanocytes. All references are cited in the text. α-MSH: α-Melanocyte-stimulating hormone; cAMP: Cyclic adenosine monophosphate; MC: Melanocytes; MITF: Microphthalmia-associated transcription factor; NB-UVB: Narrow band ultraviolet B; POMC: Proopiomelanocortin; TGF-β1: Transforming growth factor beta-1.
